Curated chemical-gene interactions, Comparative Toxicogenomics Database (part 1 of 2)
Organism: Homo sapiens

The compound results in increased secretion of protein:
- CCK (PMID 17138722)
- GCG (PMID 19837920)
- NTS (PMID 18303078)

The compound results in decreased expression of mRNA:
- CYP7A1, LDLR, PRKAA1 (PMID 33596472)

The compound results in increased expression of mRNA:
- HMGCR, SREBF1 (PMID 33596472)

The compound results in decreased expression of protein:
- GHRL (PMID 17138722)

The compound results in increased expression of protein:
- PYY (PMID 17138722)

Interactions in context:
- 2-(2,6-dimethyl-4-(3-(4-(methylthio)phenyl)-3-oxo-1-propenyl)phenoxyl)-2-methylpropanoic acid affects the reaction [[the compound co-treated with Palmitic Acid co-treated with Glucose co-treated with INS protein co-treated with TNF protein co-treated with IL1B protein co-treated with TNF protein] results in decreased expression of ACADSB mRNA] (PMID 32613381)
- [the compound co-treated with Palmitic Acid co-treated with Glucose co-treated with INS protein co-treated with TNF protein co-treated with IL1B protein co-treated with TNF protein] results in decreased expression of ACADSB mRNA (PMID 32613381)
- Rosiglitazone affects the reaction [[the compound co-treated with Palmitic Acid co-treated with Glucose co-treated with INS protein co-treated with TNF protein co-treated with IL1B protein co-treated with TNF protein] results in decreased expression of ACADSB mRNA] (PMID 32613381)
- MRI-1867 inhibits the reaction [[the compound co-treated with Palmitic Acid] results in decreased expression of ADIPOQ mRNA] (PMID 31454063)
- MRI-1867 inhibits the reaction [[the compound co-treated with Palmitic Acid] results in decreased expression of ADIPOQ protein] (PMID 31454063)
- [the compound co-treated with Palmitic Acid] results in decreased expression of ADIPOQ mRNA (PMID 31454063)
- [the compound co-treated with Palmitic Acid] results in decreased expression of ADIPOQ protein (PMID 31454063)
- MRI-1867 inhibits the reaction [[the compound co-treated with Palmitic Acid] results in decreased expression of ADIPOR1 protein] (PMID 31454063)
- [the compound co-treated with Palmitic Acid] results in decreased expression of ADIPOR1 protein (PMID 31454063)
- MRI-1867 inhibits the reaction [[the compound co-treated with Palmitic Acid] results in decreased expression of ADIPOR2 protein] (PMID 31454063)
- [the compound co-treated with Palmitic Acid] results in decreased expression of ADIPOR2 protein (PMID 31454063)
- 2-(2,6-dimethyl-4-(3-(4-(methylthio)phenyl)-3-oxo-1-propenyl)phenoxyl)-2-methylpropanoic acid inhibits the reaction [[the compound co-treated with Palmitic Acid co-treated with Glucose co-treated with INS protein co-treated with TNF protein co-treated with IL1B protein co-treated with TNF protein] results in increased secretion of CCL2 protein] (PMID 32613381)
- Bezafibrate inhibits the reaction [[the compound co-treated with Palmitic Acid co-treated with Glucose co-treated with INS protein co-treated with TNF protein co-treated with IL1B protein co-treated with TNF protein] results in increased secretion of CCL2 protein] (PMID 32613381)
- Fenofibrate inhibits the reaction [[the compound co-treated with Palmitic Acid co-treated with Glucose co-treated with INS protein co-treated with TNF protein co-treated with IL1B protein co-treated with TNF protein] results in increased secretion of CCL2 protein] (PMID 32613381)
- lanifibranor inhibits the reaction [[the compound co-treated with Palmitic Acid co-treated with Glucose co-treated with INS protein co-treated with TNF protein co-treated with IL1B protein co-treated with TNF protein] results in increased secretion of CCL2 protein] (PMID 32613381)
- [the compound co-treated with Palmitic Acid co-treated with Glucose co-treated with INS protein co-treated with TNF protein co-treated with IL1B protein co-treated with TNF protein] results in increased expression of CCL2 mRNA (PMID 32613381)
- [the compound co-treated with Palmitic Acid co-treated with Glucose co-treated with INS protein co-treated with TNF protein co-treated with IL1B protein co-treated with TNF protein] results in increased secretion of CCL2 protein (PMID 32613381)
- Pioglitazone inhibits the reaction [[the compound co-treated with Palmitic Acid co-treated with Glucose co-treated with INS protein co-treated with TNF protein co-treated with IL1B protein co-treated with TNF protein] results in increased secretion of CCL2 protein] (PMID 32613381)
- (R)-2-(3-((benzoxazol-2-yl-d4 (3-(4-methoxyphenoxy-d7)propyl)amino)methyl)phenoxy) butanoic acid inhibits the reaction [[the compound co-treated with Palmitic Acid co-treated with Glucose co-treated with INS protein co-treated with TNF protein co-treated with IL1B protein co-treated with TNF protein] results in increased secretion of CCL2 protein] (PMID 32613381)
- Rosiglitazone inhibits the reaction [[the compound co-treated with Palmitic Acid co-treated with Glucose co-treated with INS protein co-treated with TNF protein co-treated with IL1B protein co-treated with TNF protein] results in increased secretion of CCL2 protein] (PMID 32613381)
- saroglitazar inhibits the reaction [[the compound co-treated with Palmitic Acid co-treated with Glucose co-treated with INS protein co-treated with TNF protein co-treated with IL1B protein co-treated with TNF protein] results in increased secretion of CCL2 protein] (PMID 32613381)
- [the compound co-treated with Palmitic Acid co-treated with Glucose co-treated with INS protein co-treated with TNF protein co-treated with IL1B protein co-treated with TNF protein] results in increased expression of CCL5 mRNA (PMID 32613381)
- 2-(2,6-dimethyl-4-(3-(4-(methylthio)phenyl)-3-oxo-1-propenyl)phenoxyl)-2-methylpropanoic acid inhibits the reaction [[the compound co-treated with Palmitic Acid co-treated with Glucose co-treated with INS protein co-treated with TNF protein co-treated with IL1B protein co-treated with TNF protein] results in decreased expression of CD36 mRNA] (PMID 32613381)
- Fenofibrate inhibits the reaction [[the compound co-treated with Palmitic Acid co-treated with Glucose co-treated with INS protein co-treated with TNF protein co-treated with IL1B protein co-treated with TNF protein] results in decreased expression of CD36 mRNA] (PMID 32613381)
- lanifibranor inhibits the reaction [[the compound co-treated with Palmitic Acid co-treated with Glucose co-treated with INS protein co-treated with TNF protein co-treated with IL1B protein co-treated with TNF protein] results in decreased expression of CD36 mRNA] (PMID 32613381)
- [the compound co-treated with Palmitic Acid co-treated with Glucose co-treated with INS protein co-treated with TNF protein co-treated with IL1B protein co-treated with TNF protein] results in decreased expression of CD36 mRNA (PMID 32613381)
- Pioglitazone inhibits the reaction [[the compound co-treated with Palmitic Acid co-treated with Glucose co-treated with INS protein co-treated with TNF protein co-treated with IL1B protein co-treated with TNF protein] results in decreased expression of CD36 mRNA] (PMID 32613381)
- (R)-2-(3-((benzoxazol-2-yl-d4 (3-(4-methoxyphenoxy-d7)propyl)amino)methyl)phenoxy) butanoic acid inhibits the reaction [[the compound co-treated with Palmitic Acid co-treated with Glucose co-treated with INS protein co-treated with TNF protein co-treated with IL1B protein co-treated with TNF protein] results in decreased expression of CD36 mRNA] (PMID 32613381)
- Rosiglitazone inhibits the reaction [[the compound co-treated with Palmitic Acid co-treated with Glucose co-treated with INS protein co-treated with TNF protein co-treated with IL1B protein co-treated with TNF protein] results in decreased expression of CD36 mRNA] (PMID 32613381)
- saroglitazar inhibits the reaction [[the compound co-treated with Palmitic Acid co-treated with Glucose co-treated with INS protein co-treated with TNF protein co-treated with IL1B protein co-treated with TNF protein] results in decreased expression of CD36 mRNA] (PMID 32613381)
- 2-(2,6-dimethyl-4-(3-(4-(methylthio)phenyl)-3-oxo-1-propenyl)phenoxyl)-2-methylpropanoic acid affects the reaction [[the compound co-treated with Palmitic Acid co-treated with Glucose co-treated with INS protein co-treated with TNF protein co-treated with IL1B protein co-treated with TNF protein] affects the expression of CPT1A mRNA] (PMID 32613381)
- Bezafibrate affects the reaction [[the compound co-treated with Palmitic Acid co-treated with Glucose co-treated with INS protein co-treated with TNF protein co-treated with IL1B protein co-treated with TNF protein] affects the expression of CPT1A mRNA] (PMID 32613381)
- Fenofibrate affects the reaction [[the compound co-treated with Palmitic Acid co-treated with Glucose co-treated with INS protein co-treated with TNF protein co-treated with IL1B protein co-treated with TNF protein] affects the expression of CPT1A mRNA] (PMID 32613381)
- lanifibranor affects the reaction [[the compound co-treated with Palmitic Acid co-treated with Glucose co-treated with INS protein co-treated with TNF protein co-treated with IL1B protein co-treated with TNF protein] affects the expression of CPT1A mRNA] (PMID 32613381)
- [the compound co-treated with Palmitic Acid co-treated with Glucose co-treated with INS protein co-treated with TNF protein co-treated with IL1B protein co-treated with TNF protein] affects the expression of CPT1A mRNA (PMID 32613381)
- Pioglitazone affects the reaction [[the compound co-treated with Palmitic Acid co-treated with Glucose co-treated with INS protein co-treated with TNF protein co-treated with IL1B protein co-treated with TNF protein] affects the expression of CPT1A mRNA] (PMID 32613381)
- (R)-2-(3-((benzoxazol-2-yl-d4 (3-(4-methoxyphenoxy-d7)propyl)amino)methyl)phenoxy) butanoic acid affects the reaction [[the compound co-treated with Palmitic Acid co-treated with Glucose co-treated with INS protein co-treated with TNF protein co-treated with IL1B protein co-treated with TNF protein] affects the expression of CPT1A mRNA] (PMID 32613381)
- Rosiglitazone affects the reaction [[the compound co-treated with Palmitic Acid co-treated with Glucose co-treated with INS protein co-treated with TNF protein co-treated with IL1B protein co-treated with TNF protein] affects the expression of CPT1A mRNA] (PMID 32613381)
- saroglitazar affects the reaction [[the compound co-treated with Palmitic Acid co-treated with Glucose co-treated with INS protein co-treated with TNF protein co-treated with IL1B protein co-treated with TNF protein] affects the expression of CPT1A mRNA] (PMID 32613381)
- 2-(2,6-dimethyl-4-(3-(4-(methylthio)phenyl)-3-oxo-1-propenyl)phenoxyl)-2-methylpropanoic acid inhibits the reaction [[the compound co-treated with Palmitic Acid co-treated with Glucose co-treated with INS protein co-treated with TNF protein co-treated with IL1B protein co-treated with TNF protein] results in increased secretion of CXCL5 protein] (PMID 32613381)
- Bezafibrate inhibits the reaction [[the compound co-treated with Palmitic Acid co-treated with Glucose co-treated with INS protein co-treated with TNF protein co-treated with IL1B protein co-treated with TNF protein] results in increased secretion of CXCL5 protein] (PMID 32613381)
- lanifibranor inhibits the reaction [[the compound co-treated with Palmitic Acid co-treated with Glucose co-treated with INS protein co-treated with TNF protein co-treated with IL1B protein co-treated with TNF protein] results in increased secretion of CXCL5 protein] (PMID 32613381)
- [the compound co-treated with Palmitic Acid co-treated with Glucose co-treated with INS protein co-treated with TNF protein co-treated with IL1B protein co-treated with TNF protein] results in increased expression of CXCL5 mRNA (PMID 32613381)
- [the compound co-treated with Palmitic Acid co-treated with Glucose co-treated with INS protein co-treated with TNF protein co-treated with IL1B protein co-treated with TNF protein] results in increased secretion of CXCL5 protein (PMID 32613381)
- Pioglitazone inhibits the reaction [[the compound co-treated with Palmitic Acid co-treated with Glucose co-treated with INS protein co-treated with TNF protein co-treated with IL1B protein co-treated with TNF protein] results in increased secretion of CXCL5 protein] (PMID 32613381)
- (R)-2-(3-((benzoxazol-2-yl-d4 (3-(4-methoxyphenoxy-d7)propyl)amino)methyl)phenoxy) butanoic acid inhibits the reaction [[the compound co-treated with Palmitic Acid co-treated with Glucose co-treated with INS protein co-treated with TNF protein co-treated with IL1B protein co-treated with TNF protein] results in increased secretion of CXCL5 protein] (PMID 32613381)
- Rosiglitazone inhibits the reaction [[the compound co-treated with Palmitic Acid co-treated with Glucose co-treated with INS protein co-treated with TNF protein co-treated with IL1B protein co-treated with TNF protein] results in increased secretion of CXCL5 protein] (PMID 32613381)
- saroglitazar inhibits the reaction [[the compound co-treated with Palmitic Acid co-treated with Glucose co-treated with INS protein co-treated with TNF protein co-treated with IL1B protein co-treated with TNF protein] results in increased secretion of CXCL5 protein] (PMID 32613381)
- Simvastatin inhibits the reaction [the compound results in decreased expression of CYP7A1 mRNA] (PMID 33596472)
- 2-(2,6-dimethyl-4-(3-(4-(methylthio)phenyl)-3-oxo-1-propenyl)phenoxyl)-2-methylpropanoic acid affects the reaction [[the compound co-treated with Palmitic Acid co-treated with Glucose co-treated with INS protein co-treated with TNF protein co-treated with IL1B protein co-treated with TNF protein] affects the expression of ELOVL6 mRNA] (PMID 32613381)
- lanifibranor affects the reaction [[the compound co-treated with Palmitic Acid co-treated with Glucose co-treated with INS protein co-treated with TNF protein co-treated with IL1B protein co-treated with TNF protein] affects the expression of ELOVL6 mRNA] (PMID 32613381)
- [the compound co-treated with Palmitic Acid co-treated with Glucose co-treated with INS protein co-treated with TNF protein co-treated with IL1B protein co-treated with TNF protein] affects the expression of ELOVL6 mRNA (PMID 32613381)
- (R)-2-(3-((benzoxazol-2-yl-d4 (3-(4-methoxyphenoxy-d7)propyl)amino)methyl)phenoxy) butanoic acid affects the reaction [[the compound co-treated with Palmitic Acid co-treated with Glucose co-treated with INS protein co-treated with TNF protein co-treated with IL1B protein co-treated with TNF protein] affects the expression of ELOVL6 mRNA] (PMID 32613381)
- Rosiglitazone affects the reaction [[the compound co-treated with Palmitic Acid co-treated with Glucose co-treated with INS protein co-treated with TNF protein co-treated with IL1B protein co-treated with TNF protein] affects the expression of ELOVL6 mRNA] (PMID 32613381)
- saroglitazar affects the reaction [[the compound co-treated with Palmitic Acid co-treated with Glucose co-treated with INS protein co-treated with TNF protein co-treated with IL1B protein co-treated with TNF protein] affects the expression of ELOVL6 mRNA] (PMID 32613381)
- MRI-1867 inhibits the reaction [[the compound co-treated with Palmitic Acid] results in increased expression of FGF2 mRNA] (PMID 31454063)
- [the compound co-treated with Palmitic Acid] results in increased expression of FGF2 mRNA (PMID 31454063)
- dexloxiglumide inhibits the reaction [the compound results in increased secretion of GCG protein] (PMID 19837920)
- [etomoxir co-treated with the compound] results in increased expression of GCLM mRNA (PMID 38631510)
- [Prothionamide co-treated with the compound] results in increased expression of GCLM mRNA (PMID 38631510)
- [triclocarban co-treated with the compound] results in increased expression of GCLM mRNA (PMID 38631510)
- dexloxiglumide inhibits the reaction [the compound results in decreased expression of GHRL protein] (PMID 17138722)
- Simvastatin inhibits the reaction [the compound results in increased expression of HMGCR mRNA] (PMID 33596472)
- [etomoxir co-treated with the compound] results in increased expression of HMOX1 mRNA (PMID 38631510)
- [triclocarban co-treated with the compound] results in increased expression of HMOX1 mRNA (PMID 38631510)
- 2-(2,6-dimethyl-4-(3-(4-(methylthio)phenyl)-3-oxo-1-propenyl)phenoxyl)-2-methylpropanoic acid affects the reaction [[the compound co-treated with Palmitic Acid co-treated with Glucose co-treated with INS protein co-treated with TNF protein co-treated with IL1B protein co-treated with TNF protein] affects the expression of SCD mRNA] (PMID 32613381)
- Bezafibrate affects the reaction [[the compound co-treated with Palmitic Acid co-treated with Glucose co-treated with INS protein co-treated with TNF protein co-treated with IL1B protein co-treated with TNF protein] affects the expression of SCD mRNA] (PMID 32613381)
- lanifibranor affects the reaction [[the compound co-treated with Palmitic Acid co-treated with Glucose co-treated with INS protein co-treated with TNF protein co-treated with IL1B protein co-treated with TNF protein] affects the expression of SCD mRNA] (PMID 32613381)
- [the compound co-treated with Palmitic Acid co-treated with Glucose co-treated with INS protein co-treated with TNF protein co-treated with IL1B protein co-treated with TNF protein] affects the expression of PPARG mRNA (PMID 32613381)
- [the compound co-treated with Palmitic Acid co-treated with Glucose co-treated with INS protein co-treated with TNF protein co-treated with IL1B protein co-treated with TNF protein] affects the expression of SCD mRNA (PMID 32613381)
- [the compound co-treated with Palmitic Acid co-treated with Glucose co-treated with INS protein co-treated with TNF protein co-treated with IL1B protein co-treated with TNF protein] results in decreased expression of PPARA mRNA (PMID 32613381)
- [the compound co-treated with Palmitic Acid co-treated with Glucose co-treated with INS protein co-treated with TNF protein co-treated with IL1B protein co-treated with TNF protein] results in increased expression of NFKB1 mRNA (PMID 32613381)
- [the compound co-treated with Palmitic Acid co-treated with Glucose co-treated with INS protein co-treated with TNF protein co-treated with IL1B protein co-treated with TNF protein] results in increased expression of PPARD mRNA (PMID 32613381)
- [the compound co-treated with Palmitic Acid co-treated with Glucose co-treated with INS protein co-treated with TNF protein co-treated with IL1B protein co-treated with TNF protein] results in increased expression of RELA mRNA (PMID 32613381)
- Pioglitazone affects the reaction [[the compound co-treated with Palmitic Acid co-treated with Glucose co-treated with INS protein co-treated with TNF protein co-treated with IL1B protein co-treated with TNF protein] affects the expression of SCD mRNA] (PMID 32613381)
- (R)-2-(3-((benzoxazol-2-yl-d4 (3-(4-methoxyphenoxy-d7)propyl)amino)methyl)phenoxy) butanoic acid affects the reaction [[the compound co-treated with Palmitic Acid co-treated with Glucose co-treated with INS protein co-treated with TNF protein co-treated with IL1B protein co-treated with TNF protein] affects the expression of SCD mRNA] (PMID 32613381)
- Rosiglitazone affects the reaction [[the compound co-treated with Palmitic Acid co-treated with Glucose co-treated with INS protein co-treated with TNF protein co-treated with IL1B protein co-treated with TNF protein] affects the expression of SCD mRNA] (PMID 32613381)
- saroglitazar affects the reaction [[the compound co-treated with Palmitic Acid co-treated with Glucose co-treated with INS protein co-treated with TNF protein co-treated with IL1B protein co-treated with TNF protein] affects the expression of SCD mRNA] (PMID 32613381)
- Simvastatin inhibits the reaction [the compound results in decreased expression of LDLR mRNA] (PMID 33596472)
- [triclocarban co-treated with the compound] results in increased expression of NFE2L2 mRNA (PMID 38631510)
- dexloxiglumide inhibits the reaction [the compound results in increased secretion of NTS protein] (PMID 18303078)
- MRI-1867 inhibits the reaction [[the compound co-treated with Palmitic Acid] results in increased expression of PDGFA mRNA] (PMID 31454063)

Compound: osteum (MeSH C013173)
